Ponatinib (USAN/INN)
KEGG drug D09950

Properties
* Formula: C29H27F3N6O
* Exact mass: 532.2198
* Mol weight: 532.56

Efficacy
* Antineoplastic, Tyrosine kinase inhibitor

Targets
* BCR-ABL [HSA_VAR:25v1]

Pathways of the targets
* Pathways in cancer (hsa05200)
* Chronic myeloid leukemia (hsa05220)

Metabolism
* Enzyme: CYP3A

Class
* Antineoplastic
* DG01918  Tyrosine kinase inhibitor
* DG03161  BCR-ABL inhibitor
* Metabolizing enzyme substrate
* DG01633  CYP3A/CYP3A4 substrate

Classification
* Anatomical Therapeutic Chemical (ATC) classification > L ANTINEOPLASTIC AND IMMUNOMODULATING AGENTS > L01 ANTINEOPLASTIC AGENTS > L01E PROTEIN KINASE INHIBITORS > L01EA BCR-ABL tyrosine kinase inhibitors > L01EA05 Ponatinib
* Drug groups > Antineoplastic > DG01918  Tyrosine kinase inhibitor > DG03161  BCR-ABL inhibitor > DG00722  Ponatinib
* Drug groups > Metabolizing enzyme substrate > DG01633  CYP3A/CYP3A4 substrate > DG00722  Ponatinib
* Target-based classification of drugs > Protein kinases > Non-receptor tyrosine kinases > ABL family > BCR-ABL [HSA_VAR:25v1]
* Drug metabolizing enzymes and transporters [br08309.html] > Drug metabolizing enzymes

Comment
* ATC code: L01EA05
* Chemical structure group: DG00722
* Product (DG00722): D09951<JP/US>

Cross-references
* CAS: 943319-70-8
* PubChem: 135626676
* PDB-CCD: 0LI[PDBj]
* LigandBox: D09950
